Organism: Psychrobacter sp. (strain PRwf-1)

Sub-pathway: precorrin-2 from uroporphyrinogen III
Step 1 of 1: Siroheme synthase, gene cysG (PsycPRwf_1107), UniProt A5WEG6, EC 2.1.1.107, 1.3.1.76, 4.99.1.4
  uroporphyrinogen III + 2 S-adenosyl-L-methionine = precorrin-2 + 2 S-adenosyl-L-homocysteine + H(+) [RHEA:32459]
  precorrin-2 + NAD(+) = sirohydrochlorin + NADH + 2 H(+) [RHEA:15613]
  siroheme + 2 H(+) = sirohydrochlorin + Fe(2+) [RHEA:24360]
  Function: Multifunctional enzyme that catalyzes the SAM-dependent methylations of uroporphyrinogen III at position C-2 and C-7 to form precorrin-2 via precorrin-1. Then it catalyzes the NAD-dependent ring dehydrogenation of precorrin-2 to yield sirohydrochlorin. Finally, it catalyzes the ferrochelation of sirohydrochlorin to yield siroheme.
  Evidence for the pathway: by sequence model

Sub-pathway: sirohydrochlorin from precorrin-2
Step 1 of 1: Siroheme synthase, gene cysG (PsycPRwf_1107), UniProt A5WEG6, EC 2.1.1.107, 1.3.1.76, 4.99.1.4
  uroporphyrinogen III + 2 S-adenosyl-L-methionine = precorrin-2 + 2 S-adenosyl-L-homocysteine + H(+) [RHEA:32459]
  precorrin-2 + NAD(+) = sirohydrochlorin + NADH + 2 H(+) [RHEA:15613]
  siroheme + 2 H(+) = sirohydrochlorin + Fe(2+) [RHEA:24360]
  Evidence for the pathway: by sequence model

Pathway: adenosylcobalamin biosynthesis (cofactor biosynthesis) in Psychrobacter sp. (strain PRwf-1).
